RHEA:60460: 5-amino-1-(5-phospho-beta-D-ribosyl)imidazole-4-carboxamide(in) + (6S)-5-methyl-5,6,7,8-tetrahydrofolate(out) = 5-amino-1-(5-phospho-beta-D-ribosyl)imidazole-4-carboxamide(out) + (6S)-5-methyl-5,6,7,8-tetrahydrofolate(in)

Left side:
- 5-amino-1-(5-phospho-beta-D-ribosyl)imidazole-4-carboxamide [5-amino-1-(5-phospho-D-ribosyl)imidazole-4-carboxamide(2−)] (inside): CHEBI:58475; formula C9H13N4O8P, charge -2; SMILES NC(=O)c1ncn([C@@H]2O[C@H](COP(=O)([O-])[O-])[C@@H](O)[C@H]2O)c1N
- (6S)-5-methyl-5,6,7,8-tetrahydrofolate [(6S)-5-methyltetrahydrofolate(2−)] (outside): CHEBI:18608; formula C20H23N7O6, charge -2; SMILES CN1c2c(nc(N)[nH]c2=O)NC[C@@H]1CNc1ccc(C(=O)N[C@@H](CCC(=O)[O-])C(=O)[O-])cc1
Right side:
- 5-amino-1-(5-phospho-beta-D-ribosyl)imidazole-4-carboxamide [5-amino-1-(5-phospho-D-ribosyl)imidazole-4-carboxamide(2−)] (outside): CHEBI:58475; formula C9H13N4O8P, charge -2; SMILES NC(=O)c1ncn([C@@H]2O[C@H](COP(=O)([O-])[O-])[C@@H](O)[C@H]2O)c1N
- (6S)-5-methyl-5,6,7,8-tetrahydrofolate [(6S)-5-methyltetrahydrofolate(2−)] (inside): CHEBI:18608; formula C20H23N7O6, charge -2; SMILES CN1c2c(nc(N)[nH]c2=O)NC[C@@H]1CNc1ccc(C(=O)N[C@@H](CCC(=O)[O-])C(=O)[O-])cc1
Reaction SMILES (left to right): [H][C@]1(COP(=O)([O-])[O-])O[C@@]([H])(N2C=NC(C(N)=O)=C2N)[C@H](O)[C@@H]1O.CN1C2=C(N=C(N)NC2=O)NC[C@@H]1CNC1=CC=C(C(=O)N[C@@H](CCC(=O)[O-])C(=O)[O-])C=C1>>[H][C@]1(COP(=O)([O-])[O-])O[C@@]([H])(N2C=NC(C(N)=O)=C2N)[C@H](O)[C@@H]1O.CN1C2=C(N=C(N)NC2=O)NC[C@@H]1CNC1=CC=C(C(=O)N[C@@H](CCC(=O)[O-])C(=O)[O-])C=C1
Status: approved, transport across a membrane, chemically balanced.

Enzymes curated in Swiss-Prot (4 proteins, 4 organisms):
- Homo sapiens (Human): SLC19A1, Reduced folate transporter (P41440; physiological direction left-to-right; experimental; PMID:14609557, PMID:22554803, PMID:36071163, PMID:36265513, PMID:36575193)
- Mus musculus (Mouse): Slc19a1, Reduced folate transporter (P41438; physiological direction left-to-right; experimental; PMID:9111015, PMID:9748272)
- Rattus norvegicus (Rat): Slc19a1, Reduced folate transporter (Q62866; physiological direction left-to-right; experimental; PMID:19243012)
- Cricetulus griseus (Chinese hamster) (Cricetulus barabensis griseus): SLC19A1, Reduced folate transporter (P42557; physiological direction left-to-right; by similarity)

Literature: PMID:22554803
